Reaction: ITP + beta-D-fructose 6-phosphate = IDP + beta-D-fructose 1,6-bisphosphate + ADP
Not balanced or not checked.
Compounds:
- ITP (MNXM1103428; chebi:61402), C10H11N4O14P3, charge -4, SMILES O=C1NC=NC2=C1N=CN2[C@@H]1O[C@H](COP(=O)([O-])OP(=O)([O-])OP(=O)([O-])[O-])[C@@H](O)[C@H]1O
- beta-D-fructose 6-phosphate (MNXM1107898; chebi:57634), C6H11O9P, charge -2, SMILES O=P([O-])([O-])OC[C@H]1O[C@](O)(CO)[C@@H](O)[C@@H]1O
- IDP (MNXM1104559; chebi:58280), C10H11N4O11P2, charge -3, SMILES O=C1NC=NC2=C1N=CN2[C@@H]1O[C@H](COP(=O)([O-])OP(=O)([O-])[O-])[C@@H](O)[C@H]1O
- beta-D-fructose 1,6-bisphosphate (MNXM1364229; chebi:32966), C6H10O12P2, charge -4, SMILES O=P([O-])([O-])OC[C@H]1O[C@](O)(COP(=O)([O-])[O-])[C@@H](O)[C@@H]1O
- ADP (MNXM40333; chebi:456216), C10H12N5O10P2, charge -3, SMILES NC1=NC=NC2=C1N=CN2[C@@H]1O[C@H](COP(=O)([O-])OP(=O)([O-])[O-])[C@@H](O)[C@H]1O

The same reaction in each source database:
- ModelSEED: ITP + D-fructose-6-phosphate = ADP + IDP + D-fructose-1,6-bisphosphate

Names: ITP:D-fructose-6-phosphate 1-phosphotransferase; R00770_c; 6-phosphofructokinase
EC numbers: 2.7.1.11 (6-phosphofructokinase)
Source identifiers: ModelSEED rxn31653
MetaNetX MNXR179968
